INHBA
Type: protein
Organism: Homo sapiens
Identifier: P08476
Protein name: Inhibin beta A chain

Targets:
INHBA up-regulates the activity of ACVR2A by binding. PMID 1646080
INHBA up-regulates the activity of ACVR2B by binding. PMID 8622651